Ligand: Tgfa
Organism: Mus musculus
Protein name: Protransforming growth factor alpha

Receptors in cell-cell communication lists:
- Egfr (Epidermal growth factor receptor): listed by Baccin 2020, Cain 2020, CellChatDB v2, CellTalkDB, ConnectomeDB2025, Ding 2016, NicheNet v1, OmniPath ligrecextra, Skelly 2018, Yuzwa 2016; EGF signalling; secreted signaling; KEGG: mmu04012; inferred from the human pair; stimulation; GrowthFactor; both ligand; curators' verdict: correct; PMID 11350724, 16532035, 12297049, 3018723, 24658140, 17145710, 12648464, 23155381, 8663070, 27635238, 16585207, 25402006, 34991250, 28988771, 10209155, 31980649, 34846302, 23331499, 10775655, 21722395
- Erbb4 (Receptor tyrosine-protein kinase erbB-4): listed by Baccin 2020, Cain 2020, CellTalkDB, ConnectomeDB2025, LIANA mouse consensus, NicheNet v1, OmniPath ligrecextra, Skelly 2018, Yuzwa 2016; inferred from the human pair; predicted; GrowthFactor; secreted ligand; curators' verdict: not expressed; PMID 24269963, 10918572
- Erbb2 (Receptor tyrosine-protein kinase erbB-2): listed by Baccin 2020, Cain 2020, CellTalkDB, ConnectomeDB2025, NicheNet v1, OmniPath ligrecextra, Skelly 2018, Yuzwa 2016; inferred from the human pair; predicted; stimulation; GrowthFactor; secreted ligand; curators' verdict: not expressed; PMID 11914075, 25086039, 10918572, 16843263
- Erbb3 (Receptor tyrosine-protein kinase erbB-3): listed by Cain 2020, CellTalkDB, LIANA mouse consensus, OmniPath ligrecextra, Skelly 2018; PMID 8702723, 32196115
- Egfr+Erbb2: listed by CellChatDB v2, LIANA mouse consensus; EGF signalling; secreted signaling; KEGG: mmu04012
- Dlg1 (MAGUK scaffold protein DLG1): listed by NicheNet v1; predicted
- Folr1 (Folate receptor alpha): listed by NicheNet v1; predicted
- Gria1 (Glutamate receptor 1): listed by NicheNet v1; predicted